MNXR182483: RXNQT-4198.c

Reaction: octadecane (MNXM725083) = octadecan-1-ol (MNXM82720)
Not balanced or not checked.
Compounds:
- octadecane (MNXM725083; chebi:32926), C18H38, charge 0, SMILES CCCCCCCCCCCCCCCCCC
- octadecan-1-ol (MNXM82720; chebi:32154), C18H38O, charge 0, SMILES CCCCCCCCCCCCCCCCCCO

The same reaction in each source database:
- ModelSEED rxn37835 (RXNQT-4198.c): C18-n-Alkane = 1-octadecanol
